# eutC, ethanolamine ammonia-lyase, small subunit (light chain) (Escherichia coli K-12)

Lipid-related gene in the LIPID MAPS Proteome Database (LMP007612). Gene ID 946925. UniProt P19636.

Synonyms: ECK2435; JW2433
Summary: EutBC deaminates amino-alcohols (ethanolamine) to oxo compounds (acetaldehyde) and ammonia. [More information is available at EcoGene: EG50007]. EutC codes for the smaller subunit, which is the probable catalytic subunit carrying the ethanolamine and adenosylcobalamin binding sites. [More information is available at EcoCyc: EG50007].